# Rex regulon

Organism: Clostridium tetani E88
Source: RegPrecise 3
Regulator type: Transcription factor
Regulation mode: repressor
Size: 19 genes in 11 operons
Method: comparative genomics reconstruction; positions are relative to the first gene's start codon

Regulated operons:
- PF04143. Site: TTGACAGATAATTAACAA at -39 (score 5.2). Genes: PF04143 (CTC00400): Protein of unknown function DUF395, YeeE/YedE.
- frdA. Site: TTGACAAAATATTAACAA at -147 (score 5.4). Genes: frdA (CTC01488): Fumarate reductase flavoprotein subunit (EC 1.3.99.1).
- hyd. Site: CTGTTAATAAATTAACAA at -84 (score 5.4). Genes: hyd (CTC02417): Periplasmic [Fe] hydrogenase (EC 1.12.7.2).
- bdh. Sites: AAGTTAAGTTATTAACAA at -157 (score 4.8); ATGTTAAAAATATATCAA at -50 (score 5.4). Genes: bdh (CTC02422): NADPH-dependent butanol dehydrogenase (EC 1.1.1.-) / Butyraldehyde dehydrogenase.
- bcd-etfB-etfA. Site: AAGTTAGTTATTTAACAA at -64 (score 5.1). Genes: bcd (CTC00710): Butyryl-CoA dehydrogenase (EC 1.3.99.2); etfB (CTC00711): Electron transfer flavoprotein, beta subunit; etfA (CTC00712): Electron transfer flavoprotein, alpha subunit.
- thl. Site: TTGTTAATTTTTTAACTA at -64 (score 5.3). Genes: thl (CTC00312): 3-ketoacyl-CoA thiolase (EC 2.3.1.16) @ Acetyl-CoA acetyltransferase (EC 2.3.1.9).
- crt-bcd-etfB-etfA-hbd. Sites: TTGTTATAAATTCAACAA at -245 (score 5); TTGTTATAATATTAACAA at -104 (score 5.6). Genes: crt (CTC02427): 3-hydroxybutyryl-CoA dehydratase (EC 4.2.1.55); bcd (CTC02426): Butyryl-CoA dehydrogenase (EC 1.3.99.2); etfB (CTC02425): Electron transfer flavoprotein, beta subunit; etfA (CTC02424): Electron transfer flavoprotein, alpha subunit; hbd (CTC02423): 3-hydroxybutyryl-CoA dehydrogenase (EC 1.1.1.157).
- ptb-buk. Site: TAGTTAAAAAGATATCAA at -48 (score 4.8). Genes: ptb (CTC02546): Phosphate butyryltransferase (EC 2.3.1.19); buk (CTC02545): Butyrate kinase (EC 2.7.2.7).
- noxE-PF04143. Site: TTGAAAGAAATTTAACAA at -141 (score 5). Genes: noxE (CTC01178): NADH oxidase (EC 1.6.99.3); PF04143 (CTC01179): Protein of unknown function DUF395, YeeE/YedE.
- frdA. Site: TAGTTAATATTTTAACAA at -40 (score 5.5). Genes: frdA (CTC01847): Fumarate reductase flavoprotein subunit (EC 1.3.99.1).
- adhE. Site: TTGTTATATAATTAACAT at -139 (score 5.5). Genes: adhE (CTC01366): Alcohol dehydrogenase (EC 1.1.1.1), Fe-dependent; Acetaldehyde dehydrogenase (EC 1.2.1.10).

Biological process: Energy metabolism
Effector: NADH
Regulator family: Rex
Regulator locus tag: CTC02428
Regulog: Rex - Clostridia-1
